HIRA (HIR histone cell cycle regulation defective homolog A (S. cerevisiae))
Signalling relations curated in SPIKE. Organism: Homo sapiens.

Interacts with: UPF1 (Y2H) [PMID 15231747]